Curated chemical-gene interactions, Comparative Toxicogenomics Database
Organism: Homo sapiens

The compound results in decreased activity of protein:
- AKT1, AKT2, AKT3 (PMID 24978597)

The compound results in decreased phosphorylation of protein:
- AKT1S1, CASP9, GSK3B (PMID 24978597)

Interactions in context:
- the compound results in decreased phosphorylation of and affects the localization of FOXO3 protein (PMID 24978597)

Effects on cell and tissue processes:
- the compound results in increased negative regulation of cell population proliferation, in Cell Line, Tumor (PMID 24978597)
- the compound affects regulation of protein kinase B signaling, in Breast, Cell Line, Tumor (PMID 24978597)
- the compound affects regulation of protein kinase B signaling, in Prostate, Cell Line, Tumor (PMID 24978597)

Compound: GSK2110183 (MeSH C000595148)
